Serine-tRNA ligase (archaeal) (EC 6.1.1.11): catalytic mechanism

Serine-tRNA ligase (EC:6.1.1.11) exists as monomer and belongs to class IIa [PMID: 7540217]. The serine-tRNA ligases from a few of the archaea that belong to this group are different from the set of mutually more closely related serine-tRNA ligases from eubacteria, eukaryotes, and other archaea (IPR002317).
Reference protein: Type-2 serine--tRNA ligase, serS2 (Q46AN5) of Methanosarcina barkeri (strain Fusaro / DSM 804)
Reaction: L-serine zwitterion (CHEBI:33384) + ATP(4-) (CHEBI:30616) + AMP 3'-end(1-) residue (CHEBI:78442) => 3'-(L-seryl)adenylyl(1-) group (CHEBI:78533) + adenosine 5'-monophosphate(2-) (CHEBI:456215) + diphosphate(3-) (CHEBI:33019) + hydron (CHEBI:15378)

Mechanism proposal 1 (rating 3 of 3): The reaction mechanism of aSerRS would follow an in-line displacement mechanism as observed in other class II proteins. The active site binds ATP in a U-shaped conformation with the α-phosphate in proximity to the carboxylate group of the serine, which leads to the in-line nucleophilic attack by the carboxylate group of serine and the inversion of configuration at the α -phosphate group. The second substrates then attacks the intermediate to form the amino acyl-tRNA and phosphate products.
Step 1. 
References: Structure of the unusual seryl-tRNA synthetase reveals a distinct zinc-dependent mode of substrate recognition. (PMID:16675947)

Catalytic residues:
- Glu355 (Glu355 in PDB 2cja chain A, CATH 3.30.930.10): metal ligand
- Arg336 (Arg336 in PDB 2cja chain A, CATH 3.30.930.10): electrostatic stabiliser
- Cys461 (Cys461 in PDB 2cja chain A, CATH 3.30.930.10): metal ligand
- Glu338 (Glu338 in PDB 2cja chain A, CATH 3.30.930.10): metal ligand
- Asp416 (Asp416 in PDB 2cja chain A, CATH 3.30.930.10): metal ligand
- Glu432 (Glu432 in PDB 2cja chain A, CATH 3.30.930.10): metal ligand
- Arg347 (Arg347 in PDB 2cja chain A, CATH 3.30.930.10): electrostatic stabiliser
- Asn435 (Asn435 in PDB 2cja chain A, CATH 3.30.930.10): metal ligand
- Arg468 (Arg468 in PDB 2cja chain A, CATH 3.30.930.10): electrostatic stabiliser
- Cys306 (Cys306 in PDB 2cja chain A, CATH 3.30.930.10): metal ligand
